Pericytes contribute in homeostasis of the BBB through different mechanisms
Targeting pericytes for neurovascular regeneration. Mohammad Hossein Geranmayeh, et al. Cell Commun Signal. 2019;17:26. PMC6425710, Fig. 1

Pericytes contribute in homeostasis of the BBB through different mechanisms. TGF-β signaling inside pericytes supports the BBB integrity by enhancing fibronectin production, basal membrane formation and stimulating tight junctions expression. TGF-β signaling also participates in capillary-like structures formation. Along with TGF-β signaling, pericytes derived Ang-1 enhances occludin up-regulation inside ECs which stabilize BBB integrity. Mutually, ECs support adjacent pericytes by improving pericyte-EC integration by up-regulating N-cadherin and the prevention of pericytes migration. Two mechanisms have been suggested for ECs supporting role. First, TGF-β and BMP signaling pathways play enhancing role on N-cadherin up-regulation inside ECs through Smad4. The second mechanism is related to the stimulatory effect of VEGF in the expression of DLL4 inside ECs and attaching to receptor Notch3 on pericytes surface, triggering Notch signaling, N-cadherin up-regulation inside pericytes. Various mechanisms have been identified for the induction of pericytes proliferation and migration. During hyperglycemia or hypoxia, an elevated Ang-2 level activates cognate receptor Tie-2 which induces pericytes migratory activity by detaching cells from the ECM. The inductive mechanism for Ang-2 elevation in hypoxia occurs via pericytes HIF-1α and subsequent VEGF signaling. Also, the promotion of HIF-1α, VEGF, and Nox4 signaling after hypoxia enhances pericytes proliferative activity. In response to hypoxia, pericytes support neuronal survival with astrocytes collaboration. After hypoxia, pericytes NT-3 releasing activates astrocytes TrkC receptors in which upregulates NGF through ERK1/2 signaling pathway. Pericytes plays a major role in diabetic pathology and other hyperglycemic conditions. In these circumstances, pericytes respond to accumulated AGEs through various mechanisms. ANG-2-related activation of ANG type 1 receptor inside retina and AGEs stimulated TGF-β autocrine signaling inside pericytes, leading to basal membrane hypertrophy through increased production of fibronectin. The postulated mechanism for diabetic retinopathy via AGEs receptors occurs by activating downstream Src-Erk1/2-FAK-1-Paxillin signaling pathway which leads to diabetic retinopathy and pericytes migration. Also, HIV and ANG-2 cause pericytes migration and diabetic retinopathy through PDGF-BB autocrine signaling. Inside ECs claudin 5 down-regulation via VEGF and MMP-2 elevation leads to BBB disruption. Different types of CNS diseases such as ischemic stroke, intracerebral hemorrhage, Alzheimer’s disease, and Parkinson’s disease weaken BBB integrity through activating pericytes. By thrombin elevation in CNS diseases, PAR1 activation results in MMP-9 secretion and subsequent ECM degradation through downstream PKCδ-ERK1/2 and PKCθ-Akt signaling pathways. In addition, there are other mechanisms for MMP-9 release and ECM degradation after ischemic stroke related to increased TNF-α content and up-regulation MMP-9 inside pericytes through MAPK and PI3K/Akt signaling pathways. VEGF production inside pericytes happens and subsequent BBB disruption occurs through decreasing claudin 5 expression. In spite of these disruptive mechanisms of pericytes in response to ischemic stroke, pericytes behavior complexity stigmatizes its role by exerting CNS homeostasis, neuroprotective and angiogenic activity after ischemic stroke. The hypoxia-induced FGFR1 up-regulation and tissue acidification promotes bFGF autocrine signaling inside pericytes following ischemic stroke which intensifies PDGFRB up-regulation. PDGFRB signaling activation supports CNS homeostasis, neuroprotection, and angiogenesis through releasing growth factors microvesicles and generating fibrotic scar. TSP1 reinforces PDGFRB signaling aiming to pericytes proliferation and migration

Text mining of the figure suggests these Homo sapiens genes: SMAD4, CDH2, DLL4, NOTCH3, TIE1, FGFR1, SRC, HIF1A, PDGFRB, NOX4, NGF
